Pathway: L-serine biosynthesis
Organism: Bacillus cereus (strain ZK / E33L)

Class: Amino-acid biosynthesis

Sub-pathway: L-serine from 3-phospho-D-glycerate
Step 2 of 3: Phosphoserine aminotransferase, gene serC (BCE33L2969), UniProt Q638W1, EC 2.6.1.52
  O-phospho-L-serine + 2-oxoglutarate = 3-phosphooxypyruvate + L-glutamate [RHEA:14329]
  4-(phosphooxy)-L-threonine + 2-oxoglutarate = (R)-3-hydroxy-2-oxo-4-phosphooxybutanoate + L-glutamate [RHEA:16573]
  Cofactors: pyridoxal 5'-phosphate
  Location: Cytoplasm
  Function: Catalyzes the reversible conversion of 3-phosphohydroxypyruvate to phosphoserine and of 3-hydroxy-2-oxo-4-phosphonooxybutanoate to phosphohydroxythreonine.
  Evidence for the pathway: by sequence model
